Target: mitogen-activated protein kinase kinase kinase 10
Class: enzyme
Family: MLK subfamily
Genes: human MAP3K10; mouse Map3k10; rat Map3k10

Ligands:
- CEP-1347 (inhibitor, inhibition; pIC50 7.3-8.7; human; PMID 24044867, 11325962)
- URMC-099 (inhibitor, inhibition; pIC50 7.4; human; PMID 24044867)